fgf22 (ZFIN:ZDB-GENE-050208-380)
Organism: Danio rerio
Type: Gene Ontology causal activity model

Annotated activities:
- fgf22 acts causally upstream of or within midbrain-hindbrain boundary development [mutant phenotype: PMID 23789101]
- fgf22 acts causally upstream of or within midbrain development [mutant phenotype: PMID 23789101]
- fgf22 acts causally upstream of or within cell proliferation in midbrain [mutant phenotype: PMID 23789101]
- fgf22 acts causally upstream of or within roof plate formation [mutant phenotype: PMID 23789101]